lratb.1 (ZFIN:ZDB-GENE-060810-31)
GO-CAM causal activity model. Organism: Danio rerio.

Annotated activities:
- lratb.1 acts causally upstream of or within retinol metabolic process [mutant phenotype: PMID 17098734]
- lratb.1 has phosphatidylcholine-retinol O-acyltransferase activity [mutant phenotype: PMID 17098734]